A KEGG ortholog group

## Pathways
- Yersinia infection (map05135)

This ortholog is src kinase-associated phosphoprotein 2.
KEGG ortholog K23471
Symbol: SKAP2

## Genes in model organisms
- Homo sapiens (human): SKAP2
- Mus musculus (house mouse): Skap2
- Rattus norvegicus (rat): Skap2
- Danio rerio (zebrafish): skap2

## Cross-references
- GO: 0005070

## References
- Marie-Cardine A et al. SKAP-HOM, a novel adaptor protein homologous to the FYN-associated protein SKAP55. FEBS Lett 435:55-60 (1998) PMID:9755858
